12-methyloctadecanoyl-CoA (cpd41265) in ModelSEED biochemistry

formula C40H68N7O17P3S, charge -4; SMILES CCCCCCC(C)CCCCCCCCCCC(=O)SCCNC(=O)CCNC(=O)[C@H](O)C(C)(C)COP(=O)([O-])OP(=O)([O-])OC[C@H]1O[C@@H](n2cnc3c(N)ncnc32)[C@H](O)[C@@H]1OP(=O)([O-])[O-]; InChIKey RWYZCQJNRLRWIV-FQUAXEBYSA-J

Synonyms: 12-methyloctadecanoyl-coenzyme A(4-)

ChEBI 84181

Formed in:
- ATP + CoA + 12-methyloctadecanoate <=> PPi + AMP + 12-methyloctadecanoyl-CoA (rxn51869)
Consumed in:
- 2 H+ + 2 Malonyl-CoA + 12-methyloctadecanoyl-CoA <=> 3 CoA + 2 CO2 + 4-hydroxy-6-(11-methylheptadecyl)-pyran-2-one (rxn52174)
- 3 H+ + 3 Malonyl-CoA + 12-methyloctadecanoyl-CoA <=> 4 CoA + 3 CO2 + 4-hydroxy-6-(13-methyl-2-oxononadecyl)pyran-2-one (rxn52188)